Curated chemical-gene interactions, Comparative Toxicogenomics Database
Organism: Mesocricetus auratus

The compound results in increased expression of mRNA:
- HMGCR (PMID 12514264)

The compound results in increased expression of protein:
- HMGCR (PMID 12514264)

Interactions in context:
- [geraniol co-treated with 25-hydroxycholesterol] inhibits the reaction [the compound results in increased expression of HMGCR mRNA] (PMID 12514264)
- [geraniol co-treated with 25-hydroxycholesterol] inhibits the reaction [the compound results in increased expression of HMGCR protein] (PMID 12514264)
- geraniol inhibits the reaction [the compound results in increased expression of HMGCR mRNA] (PMID 12514264)
- geraniol inhibits the reaction [the compound results in increased expression of HMGCR protein] (PMID 12514264)
- [Limonene co-treated with 25-hydroxycholesterol] inhibits the reaction [the compound results in increased expression of HMGCR mRNA] (PMID 12514264)
- [Limonene co-treated with 25-hydroxycholesterol] inhibits the reaction [the compound results in increased expression of HMGCR protein] (PMID 12514264)
- Limonene inhibits the reaction [the compound results in increased expression of HMGCR protein] (PMID 12514264)
- [Mevalonic Acid co-treated with 25-hydroxycholesterol] inhibits the reaction [the compound results in increased expression of HMGCR mRNA] (PMID 12514264)
- [Mevalonic Acid co-treated with 25-hydroxycholesterol] inhibits the reaction [the compound results in increased expression of HMGCR protein] (PMID 12514264)
- Mevalonic Acid inhibits the reaction [the compound results in increased expression of HMGCR mRNA] (PMID 12514264)
- Mevalonic Acid inhibits the reaction [the compound results in increased expression of HMGCR protein] (PMID 12514264)
- [perillyl alcohol co-treated with 25-hydroxycholesterol] inhibits the reaction [the compound results in increased expression of HMGCR mRNA] (PMID 12514264)
- [perillyl alcohol co-treated with 25-hydroxycholesterol] inhibits the reaction [the compound results in increased expression of HMGCR protein] (PMID 12514264)
- perillyl alcohol inhibits the reaction [the compound results in increased expression of HMGCR protein] (PMID 12514264)

Compound: Lovastatin (MeSH D008148)
